# DasR regulon

Organism: Streptomyces scabiei 87.22
Source: RegPrecise 3
Regulator type: Transcription factor
Regulation mode: repressor
Size: 32 genes in 21 operons
Method: comparative genomics reconstruction; positions are relative to the first gene's start codon

Regulated operons:
Operon chiC
  Sites: ACTGGTCCAGACCCAT at -83 (score 4.6); TATGGTCCAGACCTTT at -62 (score 4.6)
  chiC (SCAB_28731): Chitinase (EC 3.2.1.14)
Operon pdtaS
  Sites: TGTGGTGTAGACCAAT at -516 (score 5.1); AGTGGTCTAGTCAACA at -329 (score 4.5)
  pdtaS (SCAB_30141): Signal transduction histidine kinase, subgroup 2
Operon nagF
  Site: AGTGGTGTAGACCAGT at -83 (score 5.1)
  nagF (SCAB_56721): PTS system N-acetylglucosamine-specific EIIB component
Operon nagB
  Sites: TGTTGACTAGACCACT at -272 (score 4.5); ATTGGTCTACACCACA at -85 (score 5.1)
  nagB (SCAB_30151): Glucosamine-6-phosphate deaminase (EC 3.5.99.6)
Operon SCO2946-SCO2945-SCO2944-hex2
  Site: GGTGGTACAGACCTCT at -121 (score 4.5)
  SCO2946 (SCAB_55981): Sugar ABC transporter, sugar-binding protein
  SCO2945 (SCAB_55991): Sugar ABC transporter, permease protein 1
  SCO2944 (SCAB_56001): Sugar ABC transporter, permease protein 2
  hex2 (SCAB_56011): Beta-hexosaminidase (EC 3.2.1.52)
Operon dasA-dasB-dasC-hex
  Sites: GCTGGTCTAGTCCACG at -314 (score 4.8); AATGGTCTGAGCCAAG at -139 (score 4.4); ACTGGTCTACACCATT at -115 (score 4.9)
  dasA (SCAB_30191): Putative sugar ABC transporter sugar binding protein
  dasB (SCAB_30181): Putative sugar ABC transporter permease protein 1
  dasC (SCAB_30171): Putative sugar ABC transporter permease protein 2
  hex (SCAB_30161): Beta-hexosaminidase (EC 3.2.1.52)
Operon chiA
  Site: ATTGGTCTGGACCAGC at -1 (score 4.9)
  chiA (SCAB_33851): Chitinase (EC 3.2.1.14)
Operon SCO4240
  Site: CGTGGACTACACCACC at -95 (score 4.6)
  SCO4240 (SCAB_50161): Putative sugar ABC transporter, ATP-binding subunit
Operon nagK-nagA-pfk
  Sites: TAAGGTCTACACCACA at -81 (score 4.3); CAAGGTCTACACCACG at -67 (score 4.4); AGTGGACTAGACCTCT at -43 (score 5.2)
  nagK (SCAB_50341): N-acetylglucosamine kinase, ROK family (EC 2.7.1.59)
  nagA (SCAB_50331): N-acetylglucosamine-6-phosphate deacetylase (EC 3.5.1.25)
  pfk (SCAB_50321): Predicted 6-phosphofructokinase (EC 2.7.1.11)
Operon SCO4286
  Sites: AGAGGTCTAGTCCACT at -155 (score 5.2); CGTGGTGTAGACCTTG at -131 (score 4.4); TGTGGTGTAGACCTTA at -117 (score 4.3)
  SCO4286 (SCAB_50351): Putative sugar ABC transporter, solute-binding protein
Operon ptsH
  Sites: ACTGGTCTAGACAACC at -65 (score 4.5); CCCGGTCCAGACCACT at -51 (score 4.2)
  ptsH (SCAB_24231): Phosphocarrier protein of PTS system
Operon SCO6005-SCO6006-SCO6007
  Site: AGTGGACTATACCTGT at -212 (score 4.6)
  SCO6005 (SCAB_21061): Sugar ABC transporter sugar-binding protein
  SCO6006 (SCAB_21051): Sugar ABC transport system, permease protein
  SCO6007 (SCAB_21041): Sugar ABC transporter, permease protein 2
Operon SCO7069
  Site: TCAGGTACAGACCAAT at -50 (score 4.2)
  SCO7069 (SCAB_83771): Putative sugar hydrolase
Operon chiF
  Sites: ACTGGTCTACACCCTT at -177 (score 4.4); ACTGGTACAGACCAAG at -160 (score 4.5)
  chiF (SCAB_85231): Chitinase( EC:3.2.1.14 )
Operon dasR
  Sites: AATGGTGTAGACCAGT at -271 (score 4.9); CTTGGCTCAGACCATT at -247 (score 4.4); CGTGGACTAGACCAGC at -72 (score 4.8)
  dasR (SCAB_30201): Transcriptional regulator of N-Acetylglucosamine utilization, GntR family
Operon chiE
  Sites: ATTGGTCCGAACCATT at -190 (score 4.5); AGTGGTCTAGTCCTCT at -168 (score 5.2)
  chiE (SCAB_75761): Chitinase (EC 3.2.1.14)
Operon chb
  Sites: ATTGGTATGGACATGT at -88 (score 3.7); CTTGGTCTAGACCTGG at -48 (score 4.7)
  chb (SCAB_57371): Chitin binding protein
Operon SCO1262
  Site: ATTGGTCTTGACCAAG at -139 (score 4.8)
  SCO1262 (SCAB_78011): Transcriptional regulator, GntR family
Operon nagE2
  Sites: ACAGGTCTACACCACT at -51 (score 4.7); AGTGGTGTAGACCACC at -34 (score 5.1)
  nagE2 (SCAB_56581): PTS system, N-acetylglucosamine-specific IIB component (EC 2.7.1.69) / PTS system, N-acetylglucosamine-specific IIC component (EC 2.7.1.69)
Operon hex3
  Site: GATGGTCTAGACCTGA at -58 (score 4.5)
  hex3 (SCAB_57911): Beta-hexosaminidase (EC 3.2.1.52)
Operon ptsA-ptsP
  Site: GGTGGTCTAGACCTCT at -89 (score 5.2)
  ptsA (SCAB_76211): PTS system, N-acetylglucosamine-specific IIA component (EC 2.7.1.69)
  ptsP (SCAB_76201): Phosphoenolpyruvate-protein phosphotransferase of PTS system (EC 2.7.3.9)

Biological process: N-acetylglucosamine utilization
Effector: Glucosamine-6-phosphate
Regulator family: GntR/Others
Regulator locus tag: SCAB_30201
Regulog: DasR - Streptomycetaceae
